# T cytotoxic cells
Organism: Homo sapiens
Source: PanglaoDB, cell type

Members (8):
1. CD2, CD27, CD28, CD5, CD69, CD8A, GZMB, TRAC